# Erythroid-like and erythroid precursor cells
Organism: Homo sapiens
Source: PanglaoDB, cell type

Members (76):
- AHSG, AHSP, ALAD, ALAS2, APOA1, AQP1, ARG1, ASNS, BPGM, C0HKE8, CCNA2, CD36, CD44, CD47, CD55, CEACAM1, COX6B2, DCAF12, EDRF1, EPB41, EPB41L2, EPB42, EPOR, ERMAP, FECH, FOSB, GH1, GYPA, GYPB, GYPC, HBA2, HBB, HBD, HBG1, HBG2, HBM, HEMGN, HEXA, HMBS, HTATSF1, ITGA4, KCNN4, KEL, KIT, KLF1, LOX, Mgu, NCOA4, O55186, P04444
- P13634, P35175, PAN3, PFAS, PKLR, PNPO, Q9Z0S4, RBM38, RHAG, RHD, RSAD2, S100A8, S100A9, SLC25A37, SLC25A39, SLC4A1, SNCA, THBS1, THRB, TMCC2, TSPAN33, TSPO2, UBB, UCP2, UROD, VAMP5